Olfactory epithelium degeneration leads to impaired olfactory function (anosmia)
Key event relationship 2364, AOP-Wiki
Upstream event: Olfactory epithelium degeneration
Downstream event: impaired olfactory function (anosmia)

Part of:
- SARS-CoV-2 infection of olfactory epithelium leading to impaired olfactory function (short-term anosmia) (AOP 394)